MNXR166790: Cromate transport via diffusion (extracellular to periplasm)

Reaction: chromate (MNXM736620) [side 1] = chromate (MNXM736620) [side 2]
Mass and charge balanced. Transport between compartments.
Compounds:
- chromate (MNXM736620; chebi:35404), CrO4, charge -2, SMILES O=[Cr](=O)([O-])[O-]

The same reaction in each source database:
- BiGG CRO4tex (Cromate transport via diffusion (extracellular to periplasm)): Chromate [periplasm] = Chromate [extracellular]
- BiGG EX_cro4_e (Chromate exchange): Chromate [model boundary] = Chromate [extracellular]
- Rhea 32819: chromate(in) = chromate(out)
